Reaction: Benzyloxycarbonyl-Gly-Phe-NH2 (MNXM167212) + H2O (WATER) = N-benzyloxycarbonylglycine (MNXM4725) + L-phenylalanine amide (MNXM59504)
Not balanced or not checked.
Compounds:
- Benzyloxycarbonyl-Gly-Phe-NH2 (MNXM167212; sabiorkM:29539)
- H2O (WATER; mnx:WATER), H2O, charge 0, SMILES [H]O[H]
- N-benzyloxycarbonylglycine (MNXM4725; chebi:368997), C10H10NO4, charge -1, SMILES O=C([O-])CNC(=O)OCC1=CC=CC=C1
- L-phenylalanine amide (MNXM59504; chebi:21371), C9H12N2O, charge 0, SMILES NC(=O)[C@@H](N)CC1=CC=CC=C1

The same reaction in each source database:
- SABIO-RK: H2O + Benzyloxycarbonyl-Gly-Phe-NH2 = L-Phenylalaninamide + Benzyloxycarbonyl-Gly

Names: thermolysin
EC numbers: 3.4.24.27 (thermolysin)
Source identifiers: SABIO-RK 13861
MetaNetX MNXR132403
